SynGO synapse annotation of Fmr1
GO-CAM causal activity model. Organism: Mus musculus.
Rationale: Immunogold electron microscopy showed that FMRP was localized in presynaptic specializations of olfactory glomeruli synapses (fig. 2g,h)and mossy fiber terminals (fig. 4c). 20/2/2017 Pim: -cytosol inferred from EM pictures and absence of membrane-localizing domains.. Experimental description: C57BL/6 wild-type or fmr1 KO mice (Jackson Laboratories) were deeply anesthetized ...

Annotated activities:
1. activity of Fmr1 [PMID 19193898]
   occurs in: presynaptic cytosol (part of glutamatergic synapse (part of hippocampal formation)) [PMID 19193898]
2. activity of Fmr1 [PMID 19193898]
   occurs in: presynaptic cytosol (part of glutamatergic synapse (part of olfactory bulb)) [PMID 19193898]
3. activity of Fmr1 [PMID 19193898]
   occurs in: presynaptic cytosol (part of hippocampal mossy fiber to CA3 synapse) [PMID 19193898]

Gene products: Fmr1